Reaction: H2O + ADP alpha-D-glucoside <-> AMP + alpha-D-Glucose 1-phosphate (SABIO-RK)

Hordeum vulgare: nucleoside-triphosphate diphosphatase (EC 3.6.1.9), sagppase (Q9AVV7). Source: Two isoforms of a nucleotide-sugar pyrophosphatase/phosphodiesterase from barley leaves (Hordeum vulgare L.) are distinct oligomers of HvGLP1, a germin-like protein (PMID 11172808).
  - ADP alpha-D-glucoside + H2O => AMP + alpha-D-Glucose 1-phosphate; tissue leaf; pH 6, 37 °C; Km(ADP alpha-D-glucoside) 0.0008 M